# PAPOLA (poly(A) polymerase alpha)

Organism: Homo sapiens
Source: PhosphoSitePlus regulatory sites

Modified sites with a known effect (8):
- K444 sumoylation: WVIGLVFkKTENSEN | function: protein stabilization; enzymatic activity, inhibited | PMID 18281463
- K445 sumoylation: VIGLVFKkTENSENL | function: protein stabilization; enzymatic activity, inhibited | PMID 18281463
- K641 acetylation: TSGNAATkIPTPIVG | function: molecular association, regulation; intracellular localization | protein binding: CPSF6 (disrupted); CFIM25 (disrupted) | note: cytoplasmic localization | PMID 17172643
- K650 acetylation: PTPIVGVkRTSSPHK | function: molecular association, regulation; intracellular localization | protein binding: CPSF6 (disrupted); CFIM25 (disrupted) | note: cytoplasmic localization | PMID 17172643
- K662 sumoylation: PHKEESPkKTKTEED | function: protein stabilization; intracellular localization; enzymatic activity, inhibited | PMID 18281463
- K663 sumoylation: HKEESPKkTKTEEDE | function: protein stabilization; intracellular localization; enzymatic activity, inhibited | PMID 18281463
- K736 acetylation: ANPIPVIkNSIKLRL | function: protein stabilization; molecular association, regulation; enzymatic activity, inhibited; intracellular localization | protein binding: CPSF6 (disrupted); CFIM25 (disrupted) | PMID 17172643; 18281463
- K740 acetylation: PVIKNSIkLRLNR__ | function: protein stabilization; molecular association, regulation; enzymatic activity, inhibited; intracellular localization | protein binding: CPSF6 (disrupted); CFIM25 (disrupted) | PMID 17172643; 18281463

Protein type: EC 2.7.7.19; RNA processing; RNA splicing; Transferase
UniProt: P51003
